Nup133 (MGI:MGI:2442620)
GO-CAM causal activity model. Organism: Mus musculus.

Annotated activities:
- Nup133 acts causally upstream of or within neurogenesis (occurs in neural tube) [mutant phenotype: PMID 18539113]
- Nup133 acts causally upstream of or within paraxial mesoderm development (results in development of trunk paraxial mesenchyme) [mutant phenotype: PMID 15755804]
- Nup133 acts causally upstream of or within paraxial mesoderm development (results in development of head paraxial mesenchyme) [mutant phenotype: PMID 15755804]
- Nup133 acts causally upstream of or within neural tube development (occurs in neural tube) [mutant phenotype: PMID 18539113]
- Nup133 acts causally upstream of or within somite development (occurs in somite) [mutant phenotype: PMID 18539113]
Other statements:
- Nup133 (part of nuclear pore) [direct assay: PMID 18539113]